MNXR108283: hydrogen-selenide:(acceptor) oxidoreductase

Reaction: 3 Reduced acceptor + selenite = hydrogenselenide + 3 Acceptor + 3 H2O
Not balanced or not checked.
EC numbers: 1.8.99.-

The same reaction in each source database:
- KEGG R03597 (hydrogen-selenide:(acceptor) oxidoreductase): Hydrogen selenide + 3 Acceptor + 3 H2O <=> Selenite + 3 Reduced acceptor + 2 H+
